Organism: Bos taurus
Type: enzyme
EC: 2.7.11.13
General function: Involved in ATP binding
Specific function: Calcium-activated, phospholipid- and diacylglycerol (DAG)-dependent serine/threonine-protein kinase that is involved in positive and negative regulation of cell proliferation, apoptosis, differentiation, migration and adhesion, cardiac hypertrophy, angiogenesis, platelet function and inflammation, by directly phosphorylating targets such as RAF1, BCL2, CSPG4, TNNT2/CTNT, or activating signaling cascades involving MAPK1/3 (ERK1/2) and RAP1GAP. Depending on the cell type, is involved in cell proliferation and cell growth arrest by positive and negative regulation of the cell cycle. Can promote cell growth by phosphorylating and activating RAF1, which mediates the activation of the MAPK/ERK signaling cascade, and/or by up-regulating CDKN1A, which facilitates active cyclin-dependent kinase (CDK) complex formation. In cells stimulated by the phorbol ester PMA, can trigger a cell cycle arrest program which is associated with the accumulation of the hyper-phosphorylated growth-suppressive form of RB1 and induction of the CDK inhibitors CDKN1A and CDKN1B. Depending on the cell type, exhibits anti-apoptotic function and protects cells from apoptosis by suppressing the p53/TP53-mediated activation of IGFBP3, or mediates anti-apoptotic action by phosphorylating BCL2. During macrophage differentiation induced by macrophage colony-stimulating factor (CSF1), is translocated to the nucleus and is associated with macrophage development. After wounding, translocates from focal contacts to lamellipodia and participates in the modulation of desmosomal adhesion. Plays a role in cell motility by phosphorylating CSPG4, which induces association of CSPG4 with extensive lamellipodia at the cell periphery and polarization of the cell accompanied by increases in cell motility. During chemokine-induced CD4(+) T cell migration, phosphorylates CDC42-guanine exchange factor DOCK8 resulting in its dissociation from LRCH1 and the activation of GTPase CDC42. Negatively regulates myocardial contractility and positively regulates angiogenesis, platelet aggregation and thrombus formation in arteries. Mediates hypertrophic growth of neonatal cardiomyocytes, in part through a MAPK1/3 (ERK1/2)-dependent signaling pathway, and upon PMA treatment, is required to induce cardiomyocyte hypertrophy up to heart failure and death, by increasing protein synthesis, protein-DNA ratio and cell surface area. Regulates cardiomyocyte function by phosphorylating cardiac troponin T (TNNT2/CTNT), which induces significant reduction in actomyosin ATPase activity, myofilament calcium sensitivity and myocardial contractility. In angiogenesis, is required for full endothelial cell migration, adhesion to vitronectin (VTN), and vascular endothelial growth factor A (VEGFA)-dependent regulation of kinase activation and vascular tube formation. Involved in the stabilization of VEGFA mRNA at post-transcriptional level and mediates VEGFA-induced cell proliferation. In the regulation of calcium-induced platelet aggregation, mediates signals from the CD36/GP4 receptor for granule release, and activates the integrin heterodimer ITGA2B-ITGB3 through the RAP1GAP pathway for adhesion. During response to lipopolysaccharides (LPS), may regulate selective LPS-induced macrophage functions involved in host defense and inflammation. But in some inflammatory responses, may negatively regulate NF-kappa-B-induced genes, through IL1A-dependent induction of NF-kappa-B inhibitor alpha (NFKBIA/IKBA). Upon stimulation with 12-O-tetradecanoylphorbol-13-acetate (TPA), phosphorylates EIF4G1, which modulates EIF4G1 binding to MKNK1 and may be involved in the regulation of EIF4E phosphorylation. Phosphorylates KIT, leading to inhibition of KIT activity. Phosphorylates ATF2 which promotes cooperation between ATF2 and JUN, activating transcription.

Pathways:
Activation of PKC Through G Protein-Coupled Receptor (SMP0108001); BCR Signaling Pathway (SMP0120940); Cadmium Induces DNA Synthesis and Proliferation in Macrophages (SMP0108212); EGF Signalling Pathway (SMP0120924); Fc Epsilon Receptor I Signaling in Mast Cells (SMP0108186); g-Secretase Mediated ErbB4 Signalling Pathway (SMP0120944); GnRH Signaling Pathway (SMP0120925); Growth Hormone Signaling Pathway (SMP0120923); Ion Channel and Phorbal Esters Signaling Pathway (SMP0120945); Nitric Oxide Signaling Pathway (SMP0108206); Phospholipase C Signaling Pathway (SMP0108209); Succinate Signalling During Inflammation (SMP0120886); T Cell Receptor Signaling Pathway (SMP0120935)

Associated metabolites:
Calcium; ADP

Protein: Protein kinase C alpha type (gene PRKCA, UniProt P04409, BMDBP01215)